Automatic matches of the figure's words to Homo sapiens gene names (unchecked): F2, PC, GCK, G6PD, PDK4, FASN

Caption: Metabolic flexibility of cardiomyocyte in use of glucose, fatty acids, lactate, amino acids, ketone bodies for generation of ATP to support cardiac contractile function. Insulin stimulates anabolic metabolism, including glucose uptake, glycolysis, and synthesis of glycogen, ribonucleotide, and lipid synthesis, while insulin inhibits the β-oxidation of fatty acids. An excess amount of ATP can be stored in creatine phosphate, and activated pentose phosphate pathway promotes synthesis of macromolecules and cardiac hypertrophy. Hexosamine biosynthetic pathway promotes glycosylation of many cellular proteins and bioactivity of target proteins and biological responses, particularly under hyperglycemia or insulin resistance. G-6-P-glucose-6-phosphate, G-1-P-gluocse-1-phosphate, F-6-P-fructose-6-phosphate, F-1,6-BP-fructose-1.2,-biphosphate, F2,6-BP-fructoase-2,6-biphosphate, PFK1-phosphofructokinase-1, PFK2-phosphofructokinase-2, NADPH-nicotinamide adenine dinucleotide phosphate, AR-aldose reductase, GFA-glutamine fructose-6-phosphate aminotransferase, PEP-phosphoenolpyruvate, MPC-mitochondrial pyruvate carrier, TCA-tricarboxylic acid, PPP-pentose phosphate pathway, G6PD-glucose-6-phosphate dehydrogenase, Gck-glucokinase, Glut- glucose transporter, HBP-hexosamine biosynthetic pathway, CTP1-carnitine-palmitoyltransferase-1, PDK4-pyruvate dehydrogenase kinase-4, PDH-pyruvate dehydrogenase, Ox phos-oxidative phosphorylation, β-oxidation-fatty acid beta-oxidation, NADH-nicotinamide adenine dinucleotide, DGAT-diacylglycerol O-acyltransferase, ATGL-adipose triglyceride lipase, Fasn-fatty acid synthase, TAG-triglycerides. ACC- Acetyl-CoA carboxylase, PC-pyruvate carboxylase, CK-Creatine kinase, Creatine-P- Creatine phosphate.
Paper: Insulin Receptor Substrate Signaling Controls Cardiac Energy Metabolism and Heart Failure. Cathy A Guo, et al. J Endocrinol. ;233(3):R131-R143. PMC9675292, F1
Pathway figure: Insulin Receptor Substrate Signaling Controls Cardiac Energy Metabolism and Heart Failure
